# ZntR - Sphingomonadales

Organism: Sphingomonadales
Source: RegPrecise 3
Regulator type: Transcription factor
Regulation mode: activator
Genomes: Sphingopyxis alaskensis RB2256 (1 genes); Sphingobium japonicum UT26S (1 genes)
Most common sites: ACCTTGGACCATGGTCCAACCT, ACCCTGGACCATGGTCCAACCG

Regulated gene orthologs, most conserved first:
- zntR (Zinc resistance ranscriptional regulator, MerR family): 2 of 2 genomes (Sala_2470, SJA_C1-05190)

Biological process: Zinc resistance
Effector: Zinc ion, (Zn2+)
Regulator family: MerR
